2-Naphthaldehyde <=> 4-Formylsalicylic acid
KEGG reaction R06929

Equation:
2-Naphthaldehyde <=> 4-Formylsalicylic acid

Compounds:
2-Naphthaldehyde (C14099, C11H8O)
4-Formylsalicylic acid (C14100, C8H6O4)

Substrate-product pairs:
2-Naphthaldehyde / 4-Formylsalicylic acid (RC01697)

Pathways:
Naphthalene degradation (map00626)
Microbial metabolism in diverse environments (map01120)

Comment:
unclear reaction
